Proposed epigenetic model and hypothesized pathway in SHED by BA-inducible inflammatory exposure experienced-based etiology
Dental pulp stem cells maintain epigenetic chromatin architecture remodeling primed by the etiological stimulus of biliary atresia. Soichiro Sonoda, et al. Stem Cell Res Ther. 2026;17(NA). PMC13081483, F8

A proposed epigenetic model and hypothesized pathway in SHED by BA-inducible inflammatory exposure experienced-based etiology. A TNFA and IFNG caused by BA-inducible inflammation may impact its influence on tissue-specific stem cells of tooth germs, BA-SHED. The TNFA and IFNG stimulation primes the chromatin architecture remodeling to enhance transcription activity of the HNF6 promoter via the BRM–P65-P50 complex in BA-SHED. The enhancement of HNF6 expression may be epigenetically imprinted in BA-SHED in the absence of TNFA/IFNG exposure. As one of the epigenetic memory mechanisms, the HNF6 promoter by an auto-sustained positive feedback loop of the BRM–P65 complex. B Enhanced HNF6 significantly suppresses TGFBR2 levels in BA-SHED, inhibiting bile duct formation via the underlying TGFB signaling by TGFB1 stimulation. Meanwhile, HNF6-enhanced BA-SHED exhibit hepatogenic potency. A, B All images were created by the authors using illustration software Graphic for Mac (Picta, Inc., San Francisco, CA, USA) and Microsoft PowerPoint (Microsoft Corporation, Redmond, WA, USA)

Possible Homo sapiens genes, matched automatically to the figure's text: IFNG, TGFB1, TGFBR1, TGFBR2
